Relations of Homo sapiens PI4KA in PathBank, through Pathway Commons
The pairs below are inferred automatically from reactions and complexes. Any citations are for those, not for the pair itself.

PI4KA catalyses a step that follows the step catalysed by CDIPT [PMID 8110188, 9148941, 9407135, 10101268, 12324459]; SYNJ1.
PI4KA catalyses a step that precedes the step catalysed by ERBB2; PIK3C2A [PMID 9148941, 9337861, 9405935, 9516481, 9878262, 10101268 and 6 more]; PIK3CD; PIK3R1; PIP5K1A [PMID 2170402, 9148941].